MNXR198058: 2-(1,2-epoxy-1,2-dihydrophenyl)acetyl-CoA isomerase

Reaction: 2-oxepin-2(3H)-ylideneacetyl-CoA (MNXM1371492) = 2-(1,2-epoxy-1,2-dihydrophenyl)acetyl-CoA (MNXM2919)
Mass and charge balanced.
EC numbers: 5.3.3.18 (2-(1,2-epoxy-1,2-dihydrophenyl)acetyl-CoA isomerase)

The same reaction in each source database:
- KEGG R09837 (2-(1,2-epoxy-1,2-dihydrophenyl)acetyl-CoA isomerase): 2-(1,2-Epoxy-1,2-dihydrophenyl)acetyl-CoA <=> 2-Oxepin-2(3H)-ylideneacetyl-CoA
- Rhea 31843: 2-(1,2-epoxy-1,2-dihydrophenyl)acetyl-CoA = 2-oxepin-2(3H)-ylideneacetyl-CoA
- ModelSEED rxn16678 (2-(1,2-epoxy-1,2-dihydrophenyl)acetyl-CoA isomerase; 1,2-epoxyphenylacetyl-CoA isomerase (misleading); R09837; paaG (gene name)): 2-(1,2-Epoxy-1,2-dihydrophenyl)acetyl-CoA = 2-Oxepin-2(3H)-ylideneacetyl-CoA
